Organism: Homo sapiens
Source: PhosphoSitePlus regulatory sites

Modified sites with a known effect (11):
- K81 acetylation: FINRNDTkEDVFVHQ | domain CSD | process: translation, inhibited | note: MS275 inhibits translation, and inhibits sarcoma metastasis in vivo, but mutant K81A rescues metastatic phenotype, blocks YB- 1-mediated pro-metastatic activity in sarcoma cells | PMID 31668005
- T89 phosphorylation: EDVFVHQtAIKKNNP | domain CSD | function: activity, induced; molecular association, regulation; ubiquitination; intracellular localization | process: carcinogenesis, induced; DNA repair, induced; cell growth, induced; transcription, induced; signaling pathway regulation | other binding: DNA (induced) | note: induces the TOPK/YB1/eEF1A1 signal pathway | PMID 36475703; 37328464
- S102 phosphorylation: NPRKYLRsVGDGETV | domain CSD | function: activity, induced; molecular association, regulation; protein stabilization; ubiquitination; intracellular localization; protein conformation | process: cell cycle regulation; carcinogenesis, induced; carcinogenesis, altered; cell motility, induced; transcription, induced; signaling pathway regulation; transcription, altered; DNA repair, induced; translation, altered; cell growth, induced; cytoskeletal reorganization; translation, induced; transcription, inhibited; cell growth, altered | protein binding: KLF5 (induced) | other binding: DNA (induced); DNA (disrupted) | PMID 15806160; 17704806; 19036157; 20844753; 21423216; 27591085; 31387591; 31906126; 32028981; 32710623; 32973139; 33003386; 33379356; 33911076; 34272387; 35008856; 35022570; 35917517; 38037159
- S165 phosphorylation: YQQNYQNsESGEKNE | function: intracellular localization | process: cell growth, induced; transcription, induced | PMID 26318844; 28077578
- S174 phosphorylation: SGEKNEGsESAPEGQ | process: transcription, altered | note: downregulation of synaptopodin, nephrin and podocin expression | PMID 31387591
- S176 phosphorylation: EKNEGSEsAPEGQAQ | function: molecular association, regulation; intracellular localization | process: cell growth, induced; transcription, induced | note: anchorage-independent growth,  NF-?B DNA binding, nuclear translocation | PMID 28077578
- R205 dimethylation: MRRPYGRrPQYSNPP | function: molecular association, regulation | process: cell motility, induced; cell growth, induced; transcription, induced | protein binding: NFkB-p65 (induced) | other binding: DNA (induced) | PMID 32985589
- S209 phosphorylation: YGRRPQYsNPPVQGE | function: molecular association, regulation; intracellular localization | process: carcinogenesis, induced; cell growth, induced; transcription, induced; signaling pathway regulation | other binding: DNA (induced) | note: induces the TOPK/YB1/eEF1A1 signal pathway; prevent nuclear translocation and nuclear import | PMID 35008856; 37328464
- K264 dimethylation: EDGNEEDkENQGDET | function: molecular association, regulation | process: carcinogenesis, induced; cell motility, induced; cell growth, induced | other binding: RNA (induced) | note: K264 methylation is involved in hY4F binding and sorting into lung cancer EVs;  role in the proliferation, migration and invasion | PMID 35410432
- Y281 phosphorylation: QQPPQRRyRRNFNYR | function: intracellular localization | note: Y281 phosphorylation nuclear localization, unphosphorylated cytoplasmic localization | PMID 24103640
- K304 ubiquitylation: PQDGKETkAADPPAE | process: RNA stability, inhibited | note: SIAH1-mediated YBX-1 ubiquitination, which leads to accelerated mRNA degradation which could be important for chemosensitization in epithelial ovarian cancer (EOC) | PMID 35273154

Protein: YBX1 (Y-box binding protein 1)
Protein type: RNA processing; RNA splicing; RNA-binding; Transcription factor
UniProt: P67809
